5'-Phospho-ribosyl-4-carboxamido-5-amino-imidazole + Pyrophosphate = 5-Amino-4-imidazole-carboxyamide + D-5-Phospho-ribosyl 1-diphosphate ( Purine nucleotides and Nucleosides metabolism )
Source: INOH, through Pathway Commons. Organism: Homo sapiens.
Genes (1): APRT
Small molecules (4): 5-O-phosphono-alpha-D-ribofuranosyl diphosphate; 5-aminoimidazole-4-carboxamide; AICA ribonucleotide; Diphosphate
These relations were computed from reaction records, so a cited paper may support only one of the underlying steps. Where INOH names a whole class, such as kinases, every member is listed, tested or not.

Relations between its molecules:
Each of 5-O-phosphono-alpha-D-ribofuranosyl diphosphate, AICA ribonucleotide, 5-aminoimidazole-4-carboxamide is consumed under control of APRT.
Each of 5-O-phosphono-alpha-D-ribofuranosyl diphosphate, 5-aminoimidazole-4-carboxamide is used to produce AICA ribonucleotide.
AICA ribonucleotide is used to produce 5-O-phosphono-alpha-D-ribofuranosyl diphosphate, 5-aminoimidazole-4-carboxamide.
APRT controls production of 5-O-phosphono-alpha-D-ribofuranosyl diphosphate, 5-aminoimidazole-4-carboxamide, AICA ribonucleotide.
Diphosphate reacts with AICA ribonucleotide.
5-O-phosphono-alpha-D-ribofuranosyl diphosphate reacts with 5-aminoimidazole-4-carboxamide.